Organism: Bacillus subtilis 168
Source: SubtiWiki

Genes in order:
1. yndG (BSU_17780): unknown
2. yndH (BSU_17790): unknown
3. yndJ (BSU_17800): unknown
4. yndK (BSU_17810): unknown

Operon: yndG to yndK operon
